Organism: Archaeoglobus fulgidus (strain ATCC 49558 / DSM 4304 / JCM 9628 / NBRC 100126 / VC-16)

Sub-pathway: L-ornithine and N-acetyl-L-glutamate from L-glutamate and N(2)-acetyl-L-ornithine (cyclic)
Step 1 of 1: Arginine biosynthesis bifunctional protein ArgJ, gene argJ (AF_1147), UniProt O29118, EC 2.3.1.35, 2.3.1.1
  N(2)-acetyl-L-ornithine + L-glutamate = N-acetyl-L-glutamate + L-ornithine [RHEA:15349]
  L-glutamate + acetyl-CoA = N-acetyl-L-glutamate + CoA + H(+) [RHEA:24292]
  Location: Cytoplasm
  Evidence for the pathway: by sequence model

Sub-pathway: N(2)-acetyl-L-ornithine from L-glutamate
Step 1 of 4: Arginine biosynthesis bifunctional protein ArgJ, gene argJ (AF_1147), UniProt O29118, EC 2.3.1.35, 2.3.1.1
  N(2)-acetyl-L-ornithine + L-glutamate = N-acetyl-L-glutamate + L-ornithine [RHEA:15349]
  L-glutamate + acetyl-CoA = N-acetyl-L-glutamate + CoA + H(+) [RHEA:24292]
  Location: Cytoplasm
  Function: Catalyzes two activities which are involved in the cyclic version of arginine biosynthesis: the synthesis of N-acetylglutamate from glutamate and acetyl-CoA as the acetyl donor, and of ornithine by transacetylation between N(2)-acetylornithine and glutamate.
  Evidence for the pathway: by sequence model
Step 2 of 4: Acetylglutamate kinase, gene argB (AF_1280), UniProt O28988, EC 2.7.2.8
  N-acetyl-L-glutamate + ATP = N-acetyl-L-glutamyl 5-phosphate + ADP [RHEA:14629]
  Location: Cytoplasm
  Function: Catalyzes the ATP-dependent phosphorylation of N-acetyl-L-glutamate.
  Evidence for the pathway: by sequence model
Step 3 of 4: N-acetyl-gamma-glutamyl-phosphate reductase, gene argC (AF_2071), UniProt O28208, EC 1.2.1.38
  N-acetyl-L-glutamate 5-semialdehyde + phosphate + NADP(+) = N-acetyl-L-glutamyl 5-phosphate + NADPH + H(+) [RHEA:21588]
  Location: Cytoplasm
  Evidence for the pathway: by sequence model
Step 4 of 4: Acetylornithine aminotransferase, gene argD (AF_0080), UniProt O30156, EC 2.6.1.11
  N(2)-acetyl-L-ornithine + 2-oxoglutarate = N-acetyl-L-glutamate 5-semialdehyde + L-glutamate [RHEA:18049]
  Cofactors: pyridoxal 5'-phosphate
  Location: Cytoplasm
  Evidence for the pathway: by sequence model

Sub-pathway: carbamoyl phosphate from bicarbonate
Step 1 of 1: Carbamoyl phosphate synthase small chain, gene carA (AF_1273), UniProt O28995, EC 6.3.5.5
  hydrogencarbonate + L-glutamine + 2 ATP + H2O = carbamoyl phosphate + L-glutamate + 2 ADP + phosphate + 2 H(+) [RHEA:18633]
  L-glutamine + H2O = L-glutamate + NH4(+) [RHEA:15889]
  Function: Small subunit of the glutamine-dependent carbamoyl phosphate synthetase (CPSase). CPSase catalyzes the formation of carbamoyl phosphate from the ammonia moiety of glutamine, carbonate, and phosphate donated by ATP, constituting the first step of 2 biosynthetic pathways, one leading to arginine and/or urea and the other to pyrimidine nucleotides. The small subunit (glutamine amidotransferase) binds and cleaves glutamine to supply the large subunit with the substrate ammonia.
  Evidence for the pathway: by sequence model
Step 1 of 1: Carbamoyl phosphate synthase large chain, gene carB (AF_1274), UniProt O28994, EC 6.3.4.16, 6.3.5.5
  hydrogencarbonate + L-glutamine + 2 ATP + H2O = carbamoyl phosphate + L-glutamate + 2 ADP + phosphate + 2 H(+) [RHEA:18633]
  hydrogencarbonate + NH4(+) + 2 ATP = carbamoyl phosphate + 2 ADP + phosphate + 2 H(+) [RHEA:18029]
  Cofactors: Mg(2+), Mn(2+)
  Function: Large subunit of the glutamine-dependent carbamoyl phosphate synthetase (CPSase). CPSase catalyzes the formation of carbamoyl phosphate from the ammonia moiety of glutamine, carbonate, and phosphate donated by ATP, constituting the first step of 2 biosynthetic pathways, one leading to arginine and/or urea and the other to pyrimidine nucleotides. The large subunit (synthetase) binds the substrates ammonia (free or transferred from glutamine from the small subunit), hydrogencarbonate and ATP and carries out an ATP-coupled ligase reaction, activating hydrogencarbonate by forming carboxy phosphate which reacts with ammonia to form carbamoyl phosphate.
  Evidence for the pathway: by sequence model

Sub-pathway: L-arginine from L-ornithine and carbamoyl phosphate
Step 1 of 3: Ornithine carbamoyltransferase, gene argF (AF_1255), UniProt O29013, EC 2.1.3.3
  carbamoyl phosphate + L-ornithine = L-citrulline + phosphate + H(+) [RHEA:19513]
  Location: Cytoplasm
Step 2 of 3: Argininosuccinate synthase, gene argG (AF_2252), UniProt O28032, EC 6.3.4.5
  L-citrulline + L-aspartate + ATP = 2-(N(omega)-L-arginino)succinate + AMP + diphosphate + H(+) [RHEA:10932]
  Location: Cytoplasm
  Evidence for the pathway: by sequence model
Step 3 of 3: Argininosuccinate lyase, gene argH (AF_0883), UniProt O29379, EC 4.3.2.1
  2-(N(omega)-L-arginino)succinate = fumarate + L-arginine [RHEA:24020]
  Location: Cytoplasm
  Evidence for the pathway: by sequence model

Pathway: L-arginine biosynthesis (amino-acid biosynthesis) in Archaeoglobus fulgidus (strain ATCC 49558 / DSM 4304 / JCM 9628 / NBRC 100126 / VC-16).
